# baiA3 (3alpha-hydroxy bile acid-CoA-ester 3-dehydrogenase 1/3, P07914), [Clostridium] scindens

Lipid metabolism enzyme curated in SwissLipids (SLP:000001732). Curated reactions: 8.

1. 1 NAD+ + 1 chenodeoxycholoyl-CoA => 1 NADH + 1 3-oxo-chenodeoxycholoyl-CoA + 1 H+ (RHEA:52585)
2. 1 choloyl-CoA + 1 NAD+ => 1 H+ + 1 3-oxo-choloyl-CoA + 1 NADH (RHEA:52589)
3. 1 NAD+ + 1 deoxycholoyl-CoA => 1 NADH + 1 H+ + 1 3-oxo-deoxycholoyl-CoA (RHEA:52593)
4. 1 NAD+ + 1 lithocholyl-CoA => 1 H+ + 1 3-oxo-lithocholoyl-CoA + 1 NADH (RHEA:52597)
5. 7alpha,12alpha-dihydroxy-3-oxochol-24-oyl-CoA + NADH + H(+) => choloyl-CoA + NAD(+) (RHEA:52590)
6. 7alpha-hydroxy-3-oxochol-24-oyl-CoA + NADH + H(+) => chenodeoxycholoyl-CoA + NAD(+) (RHEA:52586)
7. 3-oxocholan-24-oyl-CoA + NADH + H(+) => lithocholoyl-CoA + NAD(+) (RHEA:52598)
8. 12alpha-hydroxy-3-oxocholan-24-oyl-CoA + NADH + H(+) => deoxycholoyl-CoA + NAD(+) (RHEA:52594)